MACROH2A1 (H2A histone family, member Y)
Signalling relations curated in SPIKE. Organism: Homo sapiens.

Member of: H2A (family)
Upstream: ATR regulates (effect not stated) MACROH2A1 by phosphorylation. Stokes et al (Comb Lab) [Stokes 2007, PMID 18077418]
Interacts with: ATF2 [PMID 17036053]; SUFU (IP) [PMID 16713569]; SPOP (IP) [PMID 16713569]